Glycine biosynthesis in Shewanella putrefaciens (strain CN-32 / ATCC BAA-453)

Class: Amino-acid biosynthesis

Sub-pathway: glycine from L-serine
Step 1 of 1: Serine hydroxymethyltransferase, gene glyA (Sputcn32_2780), UniProt A4Y966, EC 2.1.2.1
  (6R)-5,10-methylene-5,6,7,8-tetrahydrofolate + glycine + H2O = (6S)-5,6,7,8-tetrahydrofolate + L-serine [RHEA:15481]
  Cofactors: pyridoxal 5'-phosphate
  Location: Cytoplasm
  Evidence for the pathway: by sequence model
